(R)-pantothenate biosynthesis in Escherichia coli O139:H28 (strain E24377A / ETEC)

Class: Cofactor biosynthesis

Sub-pathway: (R)-pantoate from 3-methyl-2-oxobutanoate
Step 1 of 2: 3-methyl-2-oxobutanoate hydroxymethyltransferase, gene panB (EcE24377A_0137), UniProt A7ZHM4, EC 2.1.2.11
  (6R)-5,10-methylene-5,6,7,8-tetrahydrofolate + 3-methyl-2-oxobutanoate + H2O = 2-dehydropantoate + (6S)-5,6,7,8-tetrahydrofolate [RHEA:11824]
  Cofactors: Mg(2+)
  Location: Cytoplasm
  Evidence for the pathway: by sequence model

Sub-pathway: beta-alanine from L-aspartate
Step 1 of 1: Aspartate 1-decarboxylase, gene panD (EcE24377A_0133), UniProt A7ZHM0, EC 4.1.1.11
  L-aspartate + H(+) = beta-alanine + CO2 [RHEA:19497]
  Cofactors: pyruvate
  Location: Cytoplasm
  Evidence for the pathway: by sequence model

Sub-pathway: (R)-pantothenate from (R)-pantoate and beta-alanine
Step 1 of 1: Pantothenate synthetase, gene panC (EcE24377A_0136), UniProt A7ZHM3, EC 6.3.2.1
  (R)-pantoate + beta-alanine + ATP = (R)-pantothenate + AMP + diphosphate + H(+) [RHEA:10912]
  Location: Cytoplasm
  Function: Catalyzes the condensation of pantoate with beta-alanine in an ATP-dependent reaction via a pantoyl-adenylate intermediate.
  Evidence for the pathway: by sequence model
